MNXR179945: Bc3

Reaction: C00760_biomass (MNXM496877) = Cellulose (MNXM94643)
Not balanced or not checked.
Compounds:
- C00760_biomass (MNXM496877; seedM:cpd29898)
- Cellulose (MNXM94643; seedM:cpd11746)

The same reaction in each source database:
- ModelSEED rxn31630 (Bc3): Cellulose = C00760_biomass
